Organism: Shewanella frigidimarina (strain NCIMB 400)

Sub-pathway: phosphatidylethanolamine from CDP-diacylglycerol
Step 2 of 2: Phosphatidylserine decarboxylase proenzyme, gene psd (Sfri_3319), UniProt Q07XV9, EC 4.1.1.65
  a 1,2-diacyl-sn-glycero-3-phospho-L-serine + H(+) = a 1,2-diacyl-sn-glycero-3-phosphoethanolamine + CO2 [RHEA:20828]
  Cofactors: pyruvate
  Location: Cell membrane; Peripheral membrane protein
  Function: Catalyzes the formation of phosphatidylethanolamine (PtdEtn) from phosphatidylserine (PtdSer).
  Evidence for the pathway: by sequence model

Pathway: phosphatidylethanolamine biosynthesis (phospholipid metabolism) in Shewanella frigidimarina (strain NCIMB 400).
